Curated lipid reactions of one Homo sapiens enzyme (SwissLipids):

- H+ + oxidized [electron-transfer flavoprotein] + pentanoyl-CoA => (2E)-pentenoyl-CoA + reduced [electron-transfer flavoprotein] [RHEA:43457]
- hexanoyl-CoA + H+ + oxidized [electron-transfer flavoprotein] => reduced [electron-transfer flavoprotein] + (2E)-hexenoyl-CoA [RHEA:43465]
- 5-methylhexanoyl-CoA + oxidized [electron-transfer flavoprotein] + H+ => 3-methylbut-2-enoyl-CoA + reduced [electron-transfer flavoprotein] [RHEA:12277]
- butanoyl-CoA + oxidized [electron-transfer flavoprotein] + H+ => reduced [electron-transfer flavoprotein] + crotonoyl-CoA [RHEA:24005]

Together, these records describe IVD (Isovaleryl-CoA dehydrogenase, mitochondrial, P26440), Homo sapiens.